Curated chemical-gene interactions, Comparative Toxicogenomics Database
Organism: Magallana angulata

The compound results in increased expression of protein:
- ABLIM1, CAM, CS, HIS.H4, HISTH3, MDH, MDH2, PGM1, SLC30A9, SLC39A12, TPT1, TUBB2B, VDAC2, VTG2 (PMID 28273538)

The compound results in decreased expression of protein:
- ALDH1A1, CALR, COL6A3, GRINA, P4HB, PLD1, POSTN, PRDX6, PSD12, SOD3, YWHAE (PMID 28273538)

The compound affects the expression of protein:
- ATP5F1D, COL12A1, COL6A6, EEF1ALPHA1, RPS3A (PMID 28273538)

The compound affects the expression of mRNA:
- EEF1ALPHA1, YWHAE (PMID 28273538)

The compound results in decreased expression of mRNA:
- SOD3 (PMID 28273538)

Effects on cell and tissue processes:
- the compound results in increased female gonad development, in Gonads (PMID 28273538)
- the compound results in decreased male gonad development, in Gonads (PMID 28273538)

Compound: bisphenol A (MeSH C006780)
